Curated chemical-gene interactions, Comparative Toxicogenomics Database
Organism: Chelon saliens

Interactions in context:
- the compound inhibits the reaction [Aluminum Chloride results in decreased activity of POR protein] (PMID 17994580)
- the compound inhibits the reaction [thallium chloride results in decreased activity of POR protein] (PMID 17994580)

Compound: Edetic Acid (MeSH D004492)
